# PAX5 (paired box 5)

Organism: Homo sapiens
Source: OmniPath curated transcription factor targets

Targets, with the resources that list them (535):
- AAAS: ENCODE-proximal
- ABHD11: ENCODE-distal
- ABLIM3: ENCODE-proximal
- ACTB: DoRothEA, ENCODE-proximal, ReMap
- ACTR2: ENCODE-proximal
- ADIRF: ENCODE-distal
- ADTRP: ENCODE-distal
- AFAP1L2: ENCODE-distal
- AFTPH (aftiphilin): ENCODE-distal
- AGBL5: ENCODE-proximal
- AGPS: ENCODE-proximal
- AGR2 (anterior gradient 2, protein disulphide isomerase family member): ENCODE-distal
- AGR3 (anterior gradient 3, protein disulphide isomerase family member): ENCODE-distal
- ALDH1A3: ENCODE-distal
- ALDH3B2: ENCODE-distal
- ALG3: ENCODE-proximal
- ALS2CL: ENCODE-distal
- AMZ1: ENCODE-distal
- ANGPTL6: ENCODE-proximal
- ANKRD30BL: ENCODE-proximal
- ANKS1A: ENCODE-proximal
- ANXA3: ENCODE-distal
- AP3B1: ENCODE-proximal
- APBB1IP: DoRothEA, ENCODE-distal, ReMap
- APLP2: ENCODE-distal
- APP: ENCODE-distal
- APRT: ENCODE-proximal
- AQP3: ENCODE-distal
- AREG: ENCODE-distal
- ARHGAP32: ENCODE-distal
- ARPC1A: ENCODE-distal
- ASCL1: ENCODE-distal
- ASTL: ENCODE-proximal
- ATP6V0D1 (ATPase H+ transporting V0 subunit d1): ENCODE-distal
- AURKB: ENCODE-distal
- BAG5 (BAG cochaperone 5): ENCODE-proximal
- BANK1: ENCODE-proximal
- BAX: CollecTRI, DoRothEA, TRRUST; PMID 22105368
- BCAS1: ENCODE-distal
- BCAS4: ENCODE-distal
- BCL2 (BCL2 apoptosis regulator): CollecTRI, DoRothEA, ReMap, TRRUST; PMID 22105368
- BCL2A1: ENCODE-distal
- BHLHE40 (basic helix-loop-helix family member e40): DoRothEA, ENCODE-proximal, ReMap
- BLK: ARACNe-GTEx, CollecTRI, DoRothEA, ExTRI, Pavlidis2021, ReMap, TRRUST; PMID 10455134, 10553071, 14594818, 18697940, 8195169, 8759736, 9660839
- BLNK: CollecTRI, ENCODE-distal, ExTRI, NTNU.Curated, Pavlidis2021; PMID 12387741
- BMP7: ENCODE-distal
- C12orf57 (chromosome 12 open reading frame 57): ENCODE-proximal
- C16orf54: ENCODE-distal
- C19orf33: ENCODE-distal
- C1orf116: ENCODE-distal
- C1orf74: ENCODE-distal
- CA12: ENCODE-distal
- CA5A: ENCODE-distal
- CACNG4 (calcium voltage-gated channel auxiliary subunit gamma 4): ENCODE-distal
- CALM3 (calmodulin 3): ENCODE-proximal
- CALML3: ENCODE-distal
- CALML5: ENCODE-distal
- CAP1: ENCODE-distal
- CAPG: ENCODE-distal
- CAPS: ENCODE-distal
- CASP14: ENCODE-distal
- CCDC28B: ENCODE-distal
- CCDC57: ENCODE-proximal
- CCDC97: ENCODE-proximal
- CCK: ENCODE-distal
- CCL3 (C-C motif chemokine ligand 3): ENCODE-proximal
- CCND1: CollecTRI, DoRothEA, TRRUST; PMID 22105368
- CCNK: ENCODE-distal
- CCR7: DoRothEA, ENCODE-distal, ReMap
- CD19: ARACNe-GTEx, CollecTRI, DoRothEA, ENCODE-distal, ENCODE-proximal, ExTRI, JASPAR, NTNU.Curated, Pavlidis2021, TRRUST; PMID 10666449, 11359826, 12907641, 1375324, 15163413, 17513763, 18617575, 20208555 and 4 more
- CD22: ARACNe-GTEx, DoRothEA, ENCODE-distal, ReMap
- CD37: ENCODE-distal
- CD44: ENCODE-distal
- CD59: ENCODE-distal
- CD68 (CD68 molecule): ENCODE-proximal
- CD70: DoRothEA, ENCODE-distal, HOCOMOCO, ReMap
- CD74 (CD74 molecule): DoRothEA, ENCODE-proximal, ReMap
- CD79A (CD79a molecule): ARACNe-GTEx, CollecTRI, DoRothEA, ENCODE-distal, ExTRI, GEREDB, TRRUST; PMID 10435576, 11779502, 12446773, 12612069, 14500810, 15361869, 18641300, 19616560 and 3 more
- CDKL1: ENCODE-distal
- CDKN1A: CollecTRI, DoRothEA, TRRUST; PMID 22105368
- CEACAM1: ENCODE-distal
- CEACAM21 (CEA cell adhesion molecule 21): ENCODE-distal
- CEACAM5: ENCODE-distal
- CEACAM6: ENCODE-distal
- CEBPG: ENCODE-proximal
- CELF2: ENCODE-distal
- CENPM: DoRothEA, ENCODE-distal, ReMap
- CEP350: ENCODE-proximal
- CFAP276: ENCODE-proximal
- CHD6: ENCODE-distal
- CIITA: DoRothEA, ENCODE-distal, ReMap
- CIRBP: DoRothEA, ENCODE-proximal, JASPAR, ReMap
- CIRBP-AS1: ENCODE-proximal
- CLDN9: ENCODE-distal
- CLDND1 (claudin domain containing 1): ENCODE-proximal
- CLEC17A: ENCODE-distal
- CLLU1 (chronic lymphocytic leukemia up-regulated 1): ENCODE-distal
- CLNK: ENCODE-distal
- CNFN: ENCODE-distal
- COA8: ENCODE-proximal
- COL9A2: ENCODE-distal
- CORO1A: ARACNe-GTEx, DoRothEA, ENCODE-distal, ReMap
- CPNE5 (copine 5): ENCODE-distal
- CRTAM: ENCODE-distal
- CRYBG1: ENCODE-distal
- CRYZL1: ENCODE-distal
- CSF2: ENCODE-distal
- CSTA: ENCODE-distal
- CTDSP1: DoRothEA, ENCODE-proximal, ReMap
- CTSV: ENCODE-distal
- CXCR1: ENCODE-distal
- CYB561: ENCODE-distal
- CYB561A3: ENCODE-distal
- CYB5D1 (cytochrome b5 domain containing 1): ENCODE-proximal
- CYBA: ENCODE-proximal
- CYP1B1 (cytochrome P450 family 1 subfamily B member 1): ENCODE-distal
- DARS1: ENCODE-distal
- DDX17: ENCODE-distal
- DDX59: ENCODE-proximal
- DEGS2 (delta 4-desaturase, sphingolipid 2): ENCODE-distal
- DENND1C: ENCODE-distal
- DENND6A: ENCODE-proximal
- DLK2 (delta like non-canonical Notch ligand 2): ENCODE-distal
- DMKN: ENCODE-distal
- DMRT2: ENCODE-distal
- DNAJC17 (DnaJ heat shock protein family (Hsp40) member C17): ENCODE-proximal
- DNMBP: ENCODE-proximal
- DPAGT1: ENCODE-proximal
- DSC1: ENCODE-distal
- DSC2: ENCODE-distal
- DSC3: ENCODE-distal
- DSG1: ENCODE-distal
- DSG3: ENCODE-distal
- DUOX1: ENCODE-distal
- DUOXA1: ENCODE-distal
- DUSP2: ENCODE-proximal
- DUSP22 (dual specificity phosphatase 22): DoRothEA, ENCODE-proximal, ReMap
- DYNC2I2: ENCODE-proximal
- EBI3: ENCODE-distal
- ECE2: ENCODE-proximal
- EFCAB5: ENCODE-proximal
- EHF: ENCODE-distal
- EIF5B: ENCODE-proximal
- ELAPOR1: ENCODE-proximal
- ENSA: ENCODE-proximal
- ENTPD1: DoRothEA, ENCODE-distal, ReMap
- EPGN: ENCODE-distal
- EPS15L1: DoRothEA, ENCODE-distal, ReMap
- ERCC1: DoRothEA, ENCODE-distal, ReMap
- ETFB: ENCODE-distal
- EVL: DoRothEA, ENCODE-distal, ReMap
- FAHD2B: ENCODE-distal
- FAM151B: ENCODE-proximal
- FAM168B (family with sequence similarity 168 member B): ENCODE-proximal
- FAM174C: ENCODE-proximal
- FAM43A: ENCODE-proximal
- FANCA: ENCODE-distal
- FAT1 (FAT atypical cadherin 1): ENCODE-distal
- FBXW7: ENCODE-distal
- FCER2: ARACNe-GTEx, CollecTRI, DoRothEA, ENCODE-distal, ENCODE-proximal, Pavlidis2021, ReMap, TRRUST; PMID 12731041, 17513763
- FERMT1: ENCODE-distal
- FGD2: ENCODE-distal
- FHL2: CollecTRI, DoRothEA, ExTRI, TRRUST; PMID 21540083
- FLOT1: ENCODE-proximal
- FLYWCH1: ENCODE-proximal
- FOXJ3 (forkhead box J3): ENCODE-proximal
- FOXN2: ENCODE-proximal
- FRMD5: ENCODE-proximal
- FRMD6 (FERM domain containing 6): ENCODE-distal
- FUS: ENCODE-proximal
- FUT3: ENCODE-distal
- FXYD3: ENCODE-distal
- G0S2: ENCODE-distal
- GAPVD1: ENCODE-proximal
- GAS7 (growth arrest specific 7): DoRothEA, ENCODE-distal, ReMap
- GATA3: ENCODE-distal
- GBA1: ENCODE-proximal
- GFI1: ENCODE-distal
- GJB3: ENCODE-distal
- GJB4: ENCODE-distal
- GJB5: ENCODE-distal
- GMPR: ENCODE-proximal
- GNA13: ENCODE-proximal
- GNA15: ENCODE-distal
- GNGT2: ENCODE-distal
- GOLGA1: ENCODE-proximal
- GPR132: DoRothEA, ENCODE-distal, ReMap
- GPR15LG: ENCODE-distal
- GPR18: ENCODE-distal
- GPR183: ENCODE-distal
- GPR55: ENCODE-distal
- GPR87: ENCODE-distal
- GRAP2: ENCODE-distal
- GREB1: ENCODE-distal
- GRHL3: ENCODE-distal
- GRINA: ENCODE-proximal
- GSC: ENCODE-distal
- GSDMA: ENCODE-distal
- GSDME (gasdermin E): DoRothEA, ENCODE-distal, ReMap
- H1-4: ENCODE-proximal
- H2BC5: ENCODE-proximal
- HAS3: ENCODE-distal
- HCAR2: ENCODE-distal
- HCST: ENCODE-distal
- HDLBP: ENCODE-proximal
- HEXA: ENCODE-proximal
- HEXA-AS1: ENCODE-proximal
- HLA-DMA: ENCODE-distal
- HLA-DMB: ENCODE-distal, ENCODE-proximal
- HLA-DPA1: ENCODE-distal
- HLA-DPB1: ENCODE-distal
- HLA-DQA1: ENCODE-distal
- HLA-DQA2: ENCODE-distal
- HLA-DQB1: ENCODE-distal
- HLA-DRA: ENCODE-distal
- HLA-DRB1: ENCODE-distal
- HMSD: ENCODE-distal
- HOXC5 (homeobox C5): ENCODE-distal
- HOXC6: ENCODE-distal
- HPS3 (HPS3 biogenesis of lysosomal organelles complex 2 subunit 1): ENCODE-proximal
- HSH2D: ENCODE-distal
- HVCN1: ENCODE-distal
- ICAM3 (intercellular adhesion molecule 3): ENCODE-distal
- ICOS: ENCODE-distal
- IDI1: ENCODE-proximal
- IFI27: ENCODE-distal
- IFIT1: ENCODE-distal
- IGFL1: ENCODE-distal
- IGFL3: ENCODE-distal
- IGFLR1: ENCODE-distal
- IKZF3: ENCODE-distal
- IL12RB1: ENCODE-distal
- IL16: ENCODE-distal
- IL1A: ENCODE-distal
- IL1B: ENCODE-distal
- IL1R2: ENCODE-distal
- IL1RN: ENCODE-distal
- IL20RB: ENCODE-distal
- IL21R: DoRothEA, ENCODE-distal, ReMap
- IL23R: ENCODE-distal
- IL36G: ENCODE-distal
- IL4I1: ENCODE-distal
- ING1: DoRothEA, ENCODE-proximal, ReMap
- INHBB: ENCODE-distal
- IQCE: ENCODE-distal
- IRAG2 (inositol 1,4,5-triphosphate receptor associated 2): ENCODE-distal
- IRF2: ENCODE-distal
- IRF6: ENCODE-distal
- IRX4: ENCODE-distal
- ITGAL: ENCODE-distal
- ITGAX: ENCODE-distal
- ITGB4: ENCODE-distal
- ITGB7: ENCODE-distal
- JUNB (JunB proto-oncogene, AP-1 transcription factor subunit): ENCODE-proximal
- JUP: ENCODE-distal
- KIAA0930: ENCODE-distal
- KIFC1: ENCODE-proximal
- KLC3: ENCODE-distal
- KLF1: ENCODE-distal
- KLF13: DoRothEA, ENCODE-proximal, JASPAR, ReMap
- KLF6: DoRothEA, ENCODE-distal, ENCODE-proximal, ReMap
- KLK8: ENCODE-distal
- KLKP1: ENCODE-proximal
- KRT1: ENCODE-distal
- KRT13: ENCODE-distal
- KRT14: ENCODE-distal
- KRT15: ENCODE-distal
- KRT16: ENCODE-distal
- KRT17: ENCODE-distal
- KRT18: ENCODE-distal
- KRT19: ENCODE-distal
- KRT222: ENCODE-distal
- KRT31: ENCODE-distal
- KRT4: ENCODE-distal
- KRT5: ENCODE-distal
- KRT6A (keratin 6A): ENCODE-distal
- KRT6B: ENCODE-distal
- KRT6C: ENCODE-distal
- KRT75: ENCODE-distal
- KRTDAP: ENCODE-distal
- KSR1 (kinase suppressor of ras 1): DoRothEA, ENCODE-proximal, ReMap
- LAMA3: ENCODE-distal
- LAMB3: ENCODE-distal
- LAMC2: ENCODE-distal
- LAPTM5: DoRothEA, ENCODE-proximal, ReMap
- LAT: ENCODE-distal
- LCN2: ENCODE-distal
- LCP1: ENCODE-distal
- LEF1: CollecTRI, DoRothEA, ExTRI, NTNU.Curated, TRRUST; PMID 9545244
- LGALS7B: ENCODE-distal
- LGALS9: ENCODE-distal
- LIMK2: ENCODE-distal
- LINC00336: ENCODE-proximal
- LINC01465: ENCODE-proximal
- LIPG: ENCODE-distal
- LITAF: ENCODE-distal
- LMCD1: ENCODE-proximal
- LRCH3: ENCODE-proximal
- LSP1: DoRothEA, ENCODE-proximal, ReMap
- LSR: ENCODE-distal
- LTB4R2: ENCODE-distal
- LY86: ENCODE-distal
- LYPD5: ENCODE-distal
- MACROH2A1: ENCODE-proximal
- MAD1L1: DoRothEA, ENCODE-distal, JASPAR, ReMap
- MAP1LC3B2: ENCODE-proximal
- MAP4K1 (mitogen-activated protein kinase kinase kinase kinase 1): ENCODE-distal
- MET: CollecTRI, DoRothEA, GEREDB, TRRUST; PMID 19139719, 24628993
- MICAL1: ENCODE-proximal
- MIER1: ENCODE-proximal
- MIER2: ENCODE-proximal
- MKS1: ENCODE-proximal
- MLPH: ENCODE-distal
- MMP1 (matrix metallopeptidase 1): CollecTRI, DoRothEA, TRRUST; PMID 22105368
- MMP10: ENCODE-distal
- MMRN2: ENCODE-distal
- MOB1A: ENCODE-proximal
- MOB3A: DoRothEA, ENCODE-proximal, ReMap
- MS4A1: ENCODE-distal
- MSX2: ENCODE-distal
- MTRNR2L2: ENCODE-proximal
- MTRNR2L8: ENCODE-proximal
- MYCN: CollecTRI, DoRothEA, TRRUST; PMID 9545244
- MYH14: ENCODE-distal
- MYL11: ENCODE-distal
- MYL2: ENCODE-distal
- MYO1B: ENCODE-distal
- MZT2B: ENCODE-distal
- N4BP3: ENCODE-proximal
- NAPSA: ENCODE-distal
- NCOA3: ENCODE-distal
- NECTIN4: ENCODE-distal
- NEK6: DoRothEA, ENCODE-distal, ReMap
- NFKBIA: ENCODE-proximal
- NFKBID: ENCODE-proximal
- NHLRC1: ENCODE-proximal
- NIBAN3: ENCODE-distal
- NKG7: ENCODE-distal
- NPNT: ENCODE-distal
- NUCLEOLIN: ENCODE-distal
- NUDT8: ENCODE-proximal
- NXNL2: ENCODE-distal
- OPTN: ENCODE-distal
- OSBPL2: ENCODE-proximal
- OTUD7B: ENCODE-proximal
- P2RY10: ENCODE-distal
- P2RY11: ENCODE-distal, ENCODE-proximal
- P2RY2: ENCODE-distal
- P2RY8: DoRothEA, ENCODE-distal, ReMap
- PALLD: ENCODE-distal
- PARP14: ENCODE-distal
- PERP: ENCODE-distal
- PEX10: ENCODE-proximal
- PFKM: ENCODE-proximal
- PGCKA1: ENCODE-distal
- PGK1: ENCODE-distal
- PHLDA1: ENCODE-proximal
- PIK3AP1: DoRothEA, ENCODE-distal, ReMap
- PKP3: ENCODE-distal
- PLA1A: ENCODE-distal
- PLA2G10: ENCODE-distal
- PLCG2: DoRothEA, ENCODE-distal, ReMap
- PLD6: ENCODE-proximal
- PLEK: ENCODE-distal
- PLEKHS1: ENCODE-distal
- PMEPA1 (prostate transmembrane protein, androgen induced 1): ENCODE-distal
- PNPLA8: ENCODE-proximal
- POU2F2: DoRothEA, ENCODE-distal, ReMap
- PPA2: ENCODE-proximal
- PPAN: ENCODE-proximal
- PPIF: ENCODE-proximal
- PPP1R13B (protein phosphatase 1 regulatory subunit 13B): ENCODE-distal
- PPP1R15A: ENCODE-proximal
- PPP2CA: ENCODE-distal
- PPP2R1A: ENCODE-proximal
- PRDM1: CollecTRI, DoRothEA, DoRothEA-A, ExTRI, HTRI, HTRIdb, SIGNOR, TRRUST; PMID 17682124, 22593617, 9120274
- PRKCE: CollecTRI, DoRothEA, ReMap, TRRUST; PMID 9190940
- PRMT1: ENCODE-distal
- PRNP: ENCODE-distal
- PROM2: ENCODE-distal
- PRR15L: ENCODE-distal
- PSMB8: ENCODE-proximal
- PSMB9: ENCODE-distal
- PSTPIP1: ENCODE-distal
- PTHLH: ENCODE-distal
- PTMA: DoRothEA, ENCODE-proximal, ReMap
- PTPN1: ENCODE-proximal
- PTPN3: DoRothEA, ENCODE-proximal, ReMap
- PTPN6: DoRothEA, ENCODE-proximal, ReMap
- PTPRC: ENCODE-distal
- PTTG1IP: ENCODE-proximal
- PUS1: ENCODE-proximal
- PYCR3: ENCODE-proximal
- PYGL: ENCODE-distal
- RAB38: ENCODE-distal
- RAG2: CollecTRI, DoRothEA, ExTRI, GOA, NTNU.Curated, Pavlidis2021, TRRUST; PMID 10435576, 11074256, 11094072, 11781241, 12044781, 12244173
- RAPGEFL1: ENCODE-distal
- RASAL3: ENCODE-distal
- RB1: CollecTRI, DoRothEA, ExTRI, TRRUST; PMID 10197586
- RCL1: ENCODE-distal
- RDX: ENCODE-distal
- RECQL5: ENCODE-distal
- RFTN1: DoRothEA, ENCODE-proximal, ReMap
- RGS1: ENCODE-distal
- RHCG: ENCODE-distal
- RHOH: ARACNe-GTEx, DoRothEA, ENCODE-distal, ReMap
- RNASE7: ENCODE-distal
- RPL7: ENCODE-distal
- RPP14: ENCODE-proximal
- RPS5: ENCODE-proximal
- RSPH1: ENCODE-distal
- RTEL1: ENCODE-distal
- RUBCNL: ENCODE-distal
- RUNX3: ARACNe-GTEx, DoRothEA, ENCODE-distal, ReMap
- SBSN: ENCODE-distal
- SCEL: ENCODE-distal
- SDR42E1: ENCODE-distal
- SEC22B: ENCODE-proximal
- SELPLG: ENCODE-proximal
- SEMA3E: ENCODE-distal
- SEMA7A (semaphorin 7A (JohnMiltonHagen blood group)): ENCODE-distal, ENCODE-proximal
- SENP1: ENCODE-proximal
- SEPTIN2: ENCODE-proximal
- SERINC2 (serine incorporator 2): ENCODE-distal
- SERPINB10: ENCODE-distal
- SERPINB13: ENCODE-distal
- SERPINB2: ENCODE-distal
- SERPINB3: ENCODE-distal
- SERPINB5: ENCODE-distal
- SERPINB7: ENCODE-distal
- SERPINE2: ENCODE-distal
- SF3B4: ENCODE-proximal
- SH3TC1: DoRothEA, ENCODE-proximal, ReMap
- SKAP1: ENCODE-distal
- SLBP: ENCODE-proximal
- SLC13A3: ENCODE-distal
- SLC16A14: ENCODE-distal
- SLC2A5: ENCODE-distal
- SLC35D4 (solute carrier family 35 member D4): DoRothEA, ENCODE-distal, ReMap
- SLC35F5: ENCODE-proximal
- SLC45A2: ENCODE-distal
- SLC4A1AP: ENCODE-proximal
- SLC7A5P2 (solute carrier family 7 member 5 pseudogene 2): ENCODE-proximal
- SMARCE1: ENCODE-distal
- SMG9: DoRothEA, ENCODE-proximal, ReMap
- SNU13 (small nuclear ribonucleoprotein 13): ENCODE-proximal
- SOCS1: ENCODE-proximal
- SOCS4: ENCODE-proximal
- SORL1: DoRothEA, ENCODE-distal, ReMap
- SP140: ARACNe-GTEx, DoRothEA, ENCODE-distal, ReMap
- SPIB: CollecTRI, ENCODE-distal, ExTRI; PMID 19553523
- SPN: ENCODE-distal
- SPNS1: ENCODE-proximal
- SRCAP: ENCODE-distal
- SSH2 (slingshot protein phosphatase 2): ENCODE-proximal
- ST14: ENCODE-distal
- ST3GAL1 (ST3 beta-galactoside alpha-2,3-sialyltransferase 1): DoRothEA, ENCODE-distal, ReMap
- ST6GALNAC2: ENCODE-distal
- STARD13: ENCODE-distal
- STX17: ENCODE-distal
- STX5: ENCODE-proximal
- SULF2: ENCODE-distal
- SULT1A4: ENCODE-distal
- SULT2A1: ENCODE-distal
- SULT2B1: ENCODE-distal
- SUPT7L: ENCODE-proximal
- TBX21: ENCODE-distal
- TDRD1: ENCODE-distal
- TERT: CollecTRI, DoRothEA, ExTRI, TRRUST; PMID 19806612
- TFAP2C (transcription factor AP-2 gamma): ENCODE-distal
- TFCP2L1 (transcription factor CP2 like 1): ENCODE-distal
- TFEB: DoRothEA, ENCODE-proximal, ReMap
- TFF1: ENCODE-distal
- TGM1: ENCODE-distal
- THSD4: ENCODE-distal
- TIMM8A (translocase of inner mitochondrial membrane 8A): ENCODE-proximal
- TIMP1: CollecTRI, DoRothEA, TRRUST; PMID 22105368
- TLR1: ENCODE-distal
- TLR10: ENCODE-distal
- TLR6: ENCODE-distal
- TLR7: ENCODE-distal
- TMEM119: ENCODE-distal
- TMEM134: ENCODE-distal
- TMEM40: ENCODE-distal
- TMEM79: ENCODE-distal
- TMT1A: ENCODE-proximal
- TNFRSF13C: ENCODE-distal, ENCODE-proximal
- TNFRSF17: ENCODE-distal
- TNFRSF6B: ENCODE-distal
- TNFSF14: ENCODE-proximal
- TNFSF9 (TNF superfamily member 9): DoRothEA, ENCODE-proximal, ReMap
- TNS4: ENCODE-distal
- TOMM6: ENCODE-proximal
- TP53: CollecTRI, DoRothEA, ExTRI, FANTOM4, TRRUST; PMID 21319196, 22105368, 8521821
- TP53AIP1: ENCODE-distal
- TPST1: ENCODE-proximal
- TRAF3: ENCODE-distal
- TRAF3IP3: ENCODE-distal
- TRAK1: DoRothEA, ENCODE-distal, ReMap
- TRAPPC2L: ENCODE-distal
- TRIM69: ENCODE-distal
- TSPAN14: DoRothEA, ENCODE-distal, ReMap
- TSPO: ENCODE-distal
- TSPOAP1: DoRothEA, ENCODE-proximal, ReMap
- TXNDC9: ENCODE-proximal
- UBALD1: ENCODE-proximal
- UBALD2: DoRothEA, ENCODE-proximal, ReMap
- UBC (ubiquitin C): ENCODE-proximal
- ULK4: ENCODE-proximal
- UPK1B (uroplakin 1B): ENCODE-distal
- UPK2: ENCODE-distal
- USP15: ENCODE-proximal
- VGLL1: ENCODE-distal
- WDHD1 (WD repeat and HMG-box DNA binding protein 1): ENCODE-proximal
- WDR54: ENCODE-distal
- WDR74: ENCODE-proximal
- WDR89: ENCODE-proximal
- WNT7A: ENCODE-distal
- WWOX: ENCODE-distal
- XBP1: CollecTRI, DoRothEA, DoRothEA-A, ExTRI, GEREDB, HOCOMOCO, HTRI, HTRIdb, TRRUST; PMID 12524387, 17257674, 20483239, 8627152
- XG: ENCODE-distal
- YAP1: ENCODE-distal
- YWHAZ: ENCODE-proximal
- ZBTB32: ENCODE-distal
- ZC3H7A: ENCODE-distal
- ZCCHC7: ENCODE-distal
- ZFAND2A (zinc finger AN1-type containing 2A): ENCODE-proximal
- ZFP36: ENCODE-proximal
- ZFYVE19: ENCODE-proximal
- ZG16B (zymogen granule protein 16B): ENCODE-distal
- ZNF136: ENCODE-proximal
- ZNF23: ENCODE-proximal
- ZNF441: ENCODE-proximal
- ZNF750: ENCODE-distal
- ZNF837: ENCODE-proximal
